Pathway: selenocysteinyl-tRNA(Sec) biosynthesis
Organism: Thioalkalivibrio sulfidiphilus (strain HL-EbGR7)

Class: Aminoacyl-tRNA biosynthesis

Sub-pathway: L-seryl-tRNA(Sec) from L-serine and tRNA(Sec)
Step 1 of 1: Serine--tRNA ligase, gene serS (Tgr7_1189), UniProt B8GQ80, EC 6.1.1.11
  tRNA(Ser) + L-serine + ATP = L-seryl-tRNA(Ser) + AMP + diphosphate + H(+) [RHEA:12292]
  tRNA(Sec) + L-serine + ATP = L-seryl-tRNA(Sec) + AMP + diphosphate + H(+) [RHEA:42580]
  Location: Cytoplasm
  Function: Catalyzes the attachment of serine to tRNA(Ser). Is also able to aminoacylate tRNA(Sec) with serine, to form the misacylated tRNA L-seryl-tRNA(Sec), which will be further converted into selenocysteinyl-tRNA(Sec).
  Evidence for the pathway: by sequence model
